Type: peptide, approved drug

Targets:
1. GnRH1 receptor [GNRHR] (agonist, full agonist, selective; pKi 9.3-9.5; human; PMID 11726197)
2. GnRH1 receptor [Gnrhr] (agonist, full agonist; pKi 8.5-8.8; rat; PMID 11726197)

Ligand: triptorelin